Curated chemical-gene interactions, Comparative Toxicogenomics Database
Organism: Rattus norvegicus

Interactions in context:
- the compound inhibits the reaction [CYP4A1 protein results in increased susceptibility to Phenylephrine] (PMID 12388396)

Effects on cell and tissue processes:
- the compound inhibits the reaction [2-chloro-N(6)cyclopentyladenosine results in increased positive regulation of vasoconstriction], in Kidney Glomerulus, Arterioles (PMID 25007877)
- the compound results in decreased positive regulation of vasoconstriction, in Kidney Glomerulus, Arterioles (PMID 25007877)

Compound: 20-hydroxyeicosa-6(Z),15(Z)-dienoic acid (MeSH C494667)
